Pathway figure: Genetic Alterations in Glioblastoma Occur Frequently in 3 Cellular Signaling                         Pathways
Paper: Exciting New Advances in Neuro-Oncology. Erwin G. Van Meir, et al. CA Cancer J Clin. ;60(3):166-193. PMC2888474, F2
Candidate Homo sapiens genes, from OCR of the figure and alias matching: EGFR, ERBB2, PDGFRA, PTEN, NF1, CDKN2A, CDKN2B, CDKN2C, CCND2, CDK4, CDK6, MDM2, MDM4, RB1

Caption: Genetic Alterations in Glioblastoma Occur Frequently in 3 Cellular Signaling Pathways. DNA alterations and copy number changes in the following signaling pathways are indicated in (a) receptor tyrosine kinase (RTK), RAS, and phosphoinositol–3–kinase (PI3K); (b) p53 tumor suppressor; and (c) retinoblastoma (Rb) tumor suppressor. Activating genetic alterations are shown in red. Genetic alterations that lead to a loss of function are indicated in blue. In each pathway, the altered components, the type of alteration, and the percentage of tumors carrying each alteration are shown. Blue boxes contain the total percentages of glioblastomas with alterations in at least 1 known component gene of the designated pathway. EGFR indicates epidermal growth factor receptor; MET, mesenchymal- epithelial transition factor; PDGFRA, platelet-derived growth factor receptor–A; PTEN, phosphatase and tensin homolog; . Reprinted with permission from The Cancer Genome Atlas Research Network. Comprehensive genomic characterization defines human glioblastoma genes and core pathways. Nature. 2008;455:1061–1068.
